DUMP biosynthesis in Chlamydia trachomatis serovar D (strain ATCC VR-885 / DSM 19411 / UW-3/Cx)

Class: Pyrimidine metabolism

Sub-pathway: dUMP from dCTP (dUTP route)
Step 1 of 2: dCTP deaminase, gene dcd (CT_039), UniProt O84042, EC 3.5.4.13
  dCTP + H2O + H(+) = dUTP + NH4(+) [RHEA:22680]
  Evidence for the pathway: by sequence model
Step 2 of 2: Deoxyuridine 5'-triphosphate nucleotidohydrolase, gene dut (CT_292), UniProt O84294, EC 3.6.1.23
  dUTP + H2O = dUMP + diphosphate + H(+) [RHEA:10248]
  Cofactors: Mg(2+)
  Evidence for the pathway: by sequence model
